Pathway figure: Extracellular regulation of satellite cell fate
Paper: Marking the tempo for myogenesis: Pax7 and the regulation of muscle stem cell fate decisions. Hugo C Olguín, et al. J Cell Mol Med. 2012 May;16(5):1013-1025. PMC4365881, F4
Automatic matches of the figure's words to Homo sapiens gene names (unchecked): CTNNB1, SDC3, PAX7, FGF2, SDC4

Caption: Extracellular regulation of satellite cell fate. Extracellular signalling pathways that participate in the regulation of satellite cell fate and are associated with positive regulation of Pax7 expression/function are depicted in green. Signalling pathways exhibiting negative regulation of Pax7 expression/function are depicted in orange. Molecules that function in the same pathway (e.g. Syndecan-3 and Notch; Wnt and β-catenin) or leading to equivalent downstream effects in muscle progenitors (such as Syndecan-4 and p38), are depicted in common boxes. Signalling pathways that affect satellite cell fate but have no clearly defined effects on Pax7 expression/function are not depicted. Dotted lines indicate effects on satellite cell fate that are currently less defined or controversial. Extracellular signalling can direct the transition from one status to another (black arrows), or can stabilize a specific status (coloured cells). Green cells: uncommitted progenitor (i.e. recently activated and/or quiescent satellite cells); green/yellow cells: self-renewing satellite cells; yellow/orange cells: proliferating, MyoD+ muscle precursors (i.e. adult myoblasts); red cells: myogenin+, differentiating myocytes; pink multi-nucleated cell: myofibre.
